iIS312_Trypomastigote: genome-scale metabolic model of Trypanosoma cruzi Dm28c
A model in the BiGG Models knowledgebase.

The model has 520 reactions, 606 metabolites and 312 genes. Metabolites by compartment: cytosol 265, mitochondria 150, peroxisome/glyoxysome 82, extracellular space 46, nucleus 33, endoplasmic reticulum 30.

Subsystems (reactions, genes):
- *Purine Metabolism: 53, 45
- Extracellular exchange: 45, 0
- *Transport, Extracellular: 34, 0
- Glycolysis/Gluconeogenesis: 29, 30
- *Fatty Acid Biosynthesis: 24, 10
- *Glycerophospholipid metabolism: 23, 20
- Transport, Mitochondrial: 20, 0
- Pentose Phosphate Pathway: 20, 15
- Transport, Extracellular: 18, 1
- *Fatty Acid Degradation: 15, 10
- *Pyrimidine Metabolism: 15, 10
- *Transport, Mitochondrial: 15, 0
- Transport, Glycosomal: 14, 0
- *Transport, Nuclear: 14, 0
- *Transport, Peroxisomal: 12, 0
- Citric Acid Cycle: 10, 12
- *Other: 10, 5
- Pyruvate Metabolism: 9, 9
- *Glutamate Metabolism: 9, 8
- *Inositol Phosphate metabolism: 9, 18
- Oxidative Phosphorylation: 8, 20
- *Steroid Biosynthesis: 8, 8
- *Valine, leucine, and isoleucine degradation: 7, 8
- *Alanine and Aspartate Metabolism: 6, 8
- *Glycine, serine and threonine metabolism: 6, 6
- *Cysteine Metabolism: 6, 4
- *Transport, Endoplasmic Reticular: 6, 0
- *Aminosugars metabolism: 5, 5
- *Fructose and mannose metabolism: 5, 6
- *Sphingolipid Metabolism: 5, 10
- Proline Metabolism: 4, 2
- Other: 4, 7
- *Arginine and Proline Metabolism: 4, 4
- *Galactose metabolism: 4, 5
- *Glutathione Metabolism: 4, 3
- Glutamate metabolism: 4, 2
- *Methionine Metabolism: 4, 6
- *Valine, leucine, and isoleucine biosynthesis: 3, 3
- Glycine, Serine, and Threonine Metabolism: 2, 2
- Alanine and Aspartate Metabolism: 2, 2
- *Fatty Acid Synthesis: 2, 3
- *Glycerolipid Metabolism: 2, 2
- *Pyruvate metabolism: 2, 1
- *Urea Cycle: 2, 2
- Biomass and maintenance functions: 2, 0
- *Citrate Cycle (TCA): 2, 2
- *Nicotinate and Nicotinamide Metabolism: 2, 2
- *Phenylalanine, Tyrosine, Tryptophan biosynthesis: 2, 3
- *Tyrosine Metabolism: 1, 2
- *Caprolactam Degradation: 1, 1
- *Histidine Metabolism: 1, 1
- *Lysine Biosynthesis: 1, 2
- *Nitrogen metabolism: 1, 1
- *Oxidative phosphorylation: 1, 3
- *Pentose and Glucuronate Interconversions: 1, 1
- *Pentose Phosphate Pathway: 1, 1
- *Streptomycin Biosynthesis: 1, 1

Biomass reaction BIOMASS_t_cruzi: 1.241 3-Phospho-D-glycerate + 2.097 Acetyl-CoA + 1.236 2-Oxoglutarate + 0.4281 L-Alanine + 0.2557 L-Arginine + 0.0932 L-Asparagine + 0.1728 L-Aspartate + 35.115 ATP C10H12N5O13P3 + 0.0672 L-Cysteine + 0.397 D-Erythrose 4-phosphate + 0.0565 Ergosterol + 0.428 Glyceraldehyde 3-phosphate + 0.712 Beta D glucose 6 phosphate C6H11O9P + 0.1458 L-Glutamine + 0.2134 L-Glutamate + 0.2297 Glycine + 0.1023 GMP + 33.475 H2O + 0.096 L-Histidine + 0.106 L-Isoleucine + 0.3271 L-Leucine + 0.1184 L-Lysine + 0.0804 L-Methionine + 3.015 Nicotinamide adenine dinucleotide + 14.405 Nicotinamide adenine dinucleotide phosphate - reduced + 8.066 Ammonium + 1.785 Oxaloacetate + 0.642 Phosphoenolpyruvate + 0.1049 L-Phenylalanine + 0.2059 L-Proline + 2.994 Pyruvate + 0.445 Alpha-D-Ribose 5-phosphate + 0.3193 L-Serine + 0.2134 L-Threonine + 0.0593 UMP + 0.255 L-Valine => 35.115 ADP C10H12N5O10P2 + 2.852 CO2 + 2.097 Coenzyme A + 33.475 H+ + 3.015 Nicotinamide adenine dinucleotide - reduced + 14.405 Nicotinamide adenine dinucleotide phosphate + 33.475 Phosphate

Biomass reaction BIOMASS_trypo: 1.241 3-Phospho-D-glycerate + 2.097 Acetyl-CoA + 1.236 2-Oxoglutarate + 0.4281 L-Alanine + 0.2557 L-Arginine + 0.0932 L-Asparagine + 0.1728 L-Aspartate + 35.115 ATP C10H12N5O13P3 + 0.0672 L-Cysteine + 0.0565 Ergosterol + 0.712 Beta D glucose 6 phosphate C6H11O9P + 0.1458 L-Glutamine + 0.2134 L-Glutamate + 0.2297 Glycine + 32.205 H2O + 0.096 L-Histidine + 0.106 L-Isoleucine + 0.3271 L-Leucine + 0.1184 L-Lysine + 0.0804 L-Methionine + 3.015 Nicotinamide adenine dinucleotide + 13.135 Nicotinamide adenine dinucleotide phosphate - reduced + 8.066 Ammonium + 1.785 Oxaloacetate + 0.642 Phosphoenolpyruvate + 0.1049 L-Phenylalanine + 0.2059 L-Proline + 2.994 Pyruvate + 0.3193 L-Serine + 0.2134 L-Threonine + 0.255 L-Valine => 35.115 ADP C10H12N5O10P2 + 2.852 CO2 + 2.097 Coenzyme A + 32.205 H+ + 3.015 Nicotinamide adenine dinucleotide - reduced + 13.135 Nicotinamide adenine dinucleotide phosphate + 33.475 Phosphate